a (2E)-tetradec-2-enoyl-[acp domain within a fatty acid synthase] (cpd48954) in ModelSEED biochemistry

formula C28H50N3O9PR2S, charge 0; SMILES *[NH2+][C@@H](COP(=O)([O-])OCC(C)(C)[C@@H](O)C(=O)NCCC(=O)NCCSC(=O)/C=C/CCCCCCCCCCC)C(*)=O

MetaCyc Tetradec-2-enoyl-TYPE-I-FAS-ACPs

Formed in:
- NADP + a myristoyl-[acp domain within a fatty acid synthase] <=> NADPH + H+ + a (2E)-tetradec-2-enoyl-[acp domain within a fatty acid synthase] (rxn57620)
- a (3R)-3-hydroxytetradecanoyl-[acp domain within a fatty acid synthase] <=> H2O + a (2E)-tetradec-2-enoyl-[acp domain within a fatty acid synthase] (rxn58240)